Curated chemical-gene interactions, Comparative Toxicogenomics Database
Organism: Cricetinae

Interactions in context:
- SLC25A32 protein binds to and affects the transport of the compound (PMID 21768094)

Compound: 5,6,7,8-tetrahydrofolic acid (MeSH C030371)
